iMM1415: Pyrimidine Biosynthesis
Organism: Mus musculus
8 reactions and 6 genes.

reaction | equation | compartment | EC | gene rule | PMID
CBPS: Carbamoyl-phosphate synthase (glutamine-hydrolysing) | 2 ATP C10H12N5O13P3 + L-Glutamine + H2O + Bicarbonate => 2 ADP C10H12N5O10P2 + Carbamoyl phosphate + L-Glutamate + 2 H+ + Phosphate | cytosol | 6.3.5.5 | Cad | -
ASPCT: Aspartate carbamoyltransferase | L-Aspartate + Carbamoyl phosphate <=> N-Carbamoyl-L-aspartate + H+ + Phosphate | cytosol | 2.1.3.2 | Cad | -
DHORTS: Dihydroorotase | (S)-Dihydroorotate + H2O <=> N-Carbamoyl-L-aspartate + H+ | cytosol | 3.5.2.3 | Cad | -
CTPS2: CTP synthase (glutamine) | ATP C10H12N5O13P3 + L-Glutamine + H2O + UTP C9H11N2O15P3 => ADP C10H12N5O10P2 + CTP C9H12N3O14P3 + L-Glutamate + 2 H+ + Phosphate | cytosol | 6.3.4.2 | Ctps2 or Ctps2 | -
DHORD9: Dihydoorotic acid dehydrogenase (quinone10) | (S)-Dihydroorotate [cytosol] + Ubiquinone-10 [mitochondria] => Orotate C5H3N2O4 [cytosol] + Ubiquinol-10 [mitochondria] | several | - | Dhodh | -
ORPT: Orotate phosphoribosyltransferase | Orotidine 5'-phosphate + Diphosphate <=> Orotate C5H3N2O4 + 5-Phospho-alpha-D-ribose 1-diphosphate | cytosol | 2.4.2.10 | Umps | -
OMPDC: Orotidine-5'-phosphate decarboxylase | H+ + Orotidine 5'-phosphate => CO2 + UMP C9H11N2O9P | cytosol | 4.1.1.23 | Umps | -
URIK1: Uridine kinase  ATPUridine | ATP C10H12N5O13P3 + Uridine => ADP C10H12N5O10P2 + H+ + UMP C9H11N2O9P | cytosol | 2.7.1.48, 2.7.1.213 | Uck2 or Uck1 | -

Genes: Cad, Ctps2, Dhodh, Umps, Uck2, Uck1